# 5,6,7,8-Tetrahydromonapterin
KEGG compound C21007

Properties
  Formula: C9H15N5O4
  Exact mass: 257.1124
  Mol weight: 257.25

Reactions
  5,6,7,8-Tetrahydromonapterin + NADP+ <=> 7,8-Dihydromonapterin + NADPH + H+ (R11019, EC 1.5.1.50)

Pathways
  Folate biosynthesis (map00790)

Cross-references
  PubChem: 254741465
